iND750: Anaplerotic reactions
Organism: Saccharomyces cerevisiae S288C
9 reactions and 9 genes.

reaction | equation | compartment | EC | gene rule | PMID
Malate synthase | Acetyl-CoA + Glyoxylate + H2O → CoA + H+ + L-Malate | peroxisome/glyoxysome | 2.3.3.9 | DAL7 [YIR031C] or MLS1 [YNL117W] | -
MCITLm | 2-Methylcitrate → Pyruvate + Succinate | mitochondria | 4.1.3.30 | ICL2 [YPR006C] | -
Malic enzyme  NAD   mitochondrial | L-Malate + NAD+ → CO2 + NADH + Pyruvate | mitochondria | 1.1.1.38, 1.1.1.39 | MAE1 [YKL029C] | -
Malic enzyme  NADP   mitochondrial | L-Malate + NADP+ → CO2 + NADPH + Pyruvate | mitochondria | 1.1.1.40 | MAE1 [YKL029C] | -
Pyruvate carboxylase | ATP + Bicarbonate + Pyruvate → ADP + H+ + Oxaloacetate + Phosphate | cytosol | 6.4.1.1 | PYC1 [YGL062W] or PYC2 [YBR218C] | -
2-methylcitrate synthase | H2O + Oxaloacetate + Propanoyl-CoA → 2-Methylcitrate + CoA + H+ | cytosol | 2.3.3.5 | - | -
Phosphoenolpyruvate carboxykinase | ATP + Oxaloacetate → ADP + CO2 + Phosphoenolpyruvate | cytosol | 4.1.1.49 | PCK1 [YKR097W] | -
Fructose-bisphosphatase | D-Fructose 1,6-bisphosphate + H2O → D-Fructose 6-phosphate + Phosphate | cytosol | 3.1.3.11 | FBP1 [YLR377C] | -
Isocitrate lyase | Isocitrate → Glyoxylate + Succinate | cytosol | 4.1.3.1 | ICL1 [YER065C] | -